Organism: Bacillus anthracis

Sub-pathway: acetyl-CoA from acetate
Step 1 of 2: Acetate kinase, gene ackA (BA_4888), UniProt Q81KV0, EC 2.7.2.1
  acetate + ATP = acetyl phosphate + ADP [RHEA:11352]
  Cofactors: Mg(2+), Mn(2+)
  Location: Cytoplasm
  Evidence for the pathway: by sequence model

Pathway: acetyl-CoA biosynthesis (metabolic intermediate biosynthesis) in Bacillus anthracis.
